TRIM41: pathway-derived functional interactions
Reactome functional interaction network. Organism: Homo sapiens.

- TRIM41 is acted on by [expression control] HSF1, POLR3A.